Organism: Mycobacterium sp. (strain KMS)

Sub-pathway: phenylpyruvate from prephenate
Step 1 of 1: Prephenate dehydratase, gene pheA (Mkms_5122), UniProt A1UNA3, EC 4.2.1.51
  prephenate + H(+) = 3-phenylpyruvate + CO2 + H2O [RHEA:21648]

Pathway: L-phenylalanine biosynthesis (amino-acid biosynthesis) in Mycobacterium sp. (strain KMS).
